# Purine regulon

Organism: Pediococcus pentosaceus ATCC 25745
Source: RegPrecise 3
Regulator type: RNA regulatory element
Size: 1 genes in 1 operons
Method: comparative genomics reconstruction; positions are relative to the first gene's start codon

Regulated operons:
Operon pbuX
  Element: CAATCAAATAAAACT... at -195 (score 57.9)
  pbuX (PEPE_1835): Xanthine/uracil permease

Biological process: Purine metabolism
Effector: Adenine; Guanine
Regulator family: RF00167
Regulog: Purine - Lactobacillaceae
